Organism: Bos taurus
Type: enzyme
General function: Involved in serotonin receptor activity

Associated metabolites
Serotonin

Protein: 5-hydroxytryptamine serotonin receptor 1B (gene HTR1B, UniProt A1Y9Q0, BMDBP02216)